Phospholipid metabolism in Methylococcus capsulatus (strain ATCC 33009 / NCIMB 11132 / Bath)

Class: Lipid metabolism

Member: Phosphate acyltransferase, gene plsX (MCA2004), UniProt Q606L2, EC 2.3.1.274
  a fatty acyl-[ACP] + phosphate = an acyl phosphate + holo-[ACP] [RHEA:42292]
  Location: Cytoplasm
  Evidence for the pathway: by sequence model
Member: Glycerol-3-phosphate acyltransferase, gene plsY (MCA2989), UniProt Q602S2, EC 2.3.1.275
  an acyl phosphate + sn-glycerol 3-phosphate = a 1-acyl-sn-glycero-3-phosphate + phosphate [RHEA:34075]
  Location: Cell inner membrane; Multi-pass membrane protein
  Evidence for the pathway: by sequence model
